Thermodynamics of the reactions of glucose-6-phosphate dehydrogenase and 6-phosphogluconolactonase (EC 1.1.1.49&3.1.1.31), NIST TECRDB

D-glucose 6-phosphate(aq) + NADP(aq) + H2O(l) = 6-phospho-D-gluconate(aq) + NADPH(aq)
  Casazza J.P.; Veech R.L.; J. Biol. Chem.; 261 690 (1986). Method: enzymatic assay and spectrophotometry.
  - K' 1500, T 311.15 K, pH 6.03, rating B
  - K' 8900, T 311.15 K, pH 6.47, rating B
  - K' 83000, T 311.15 K, pH 7.03, rating B